MNXR186561: reaction in the MetaNetX namespace

Reaction: N'-Hydroxymethylnorcotinine (MNXM12319) + Flavin (MNXM729101) + H2O (WATER) = Reduced flavin (MNXM728242) + O2 (MNXM735438) + (-)-cotinine (MNXM737419)
Not balanced or not checked.

The same reaction in each source database:
- ModelSEED rxn45885: O2 + Reduced flavin + cotinine = H2O + H+ + Flavin + N'-hydroxymethyl-norcotinine
